DMBT1: pathway-derived functional interactions
Reactome functional interaction network. Organism: Homo sapiens.

- DMBT1 acts on [catalysis, same complex] FYN.
- DMBT1 is acted on by [catalysis, same complex, shared input] PTK2, PTK2B.
- DMBT1 is acted on by [expression control] NANOG, TCF12.
- DMBT1 is functionally linked, without direction, to [same complex, shared input] ACTB, ACTBL2, ACTG1, ACTN1, ACTN2, ACTN4, CAV1, COL10A1, COL11A1, COL11A2, COL12A1, COL13A1, COL14A1, COL15A1, COL16A1, COL17A1, COL1A1, COL1A2, COL20A1, COL27A1, COL2A1, COL3A1, COL4A1, COL4A2, COL4A3, COL4A4, COL4A5, COL4A6, COL5A1, COL5A2, COL5A3, COL6A1, COL6A2, COL6A3, COL8A1, COL8A2, COL9A1, COL9A2, COL9A3, FLNA, FLNB, FN1, LAMA1, LAMA2, LAMA3, LAMA4, LAMA5, LAMB1, LAMB2, LAMB3, LAMB4, LAMC1, LAMC2, LAMC3, NTN4, SFTA3, SFTPA1, SFTPA2, SFTPD, VCL.
- DMBT1 is functionally linked, without direction, to [same complex] ITGB1, ITGB2, ITGB4, ITGB5, ITGB6, ITGB7, ITGB8, ITGBL1.
- DMBT1 is functionally linked, without direction, to [shared input] LIMS1, PARVA, PARVB.